# AGL24, MADS-box protein AGL24 (Arabidopsis thaliana)

Lipid-related gene in the LIPID MAPS Proteome Database (LMP010591). Gene ID 828556. UniProt O82794.

Synonyms: AGAMOUS-like 24; AGL24; F22K18.260; F22K18_260
Alternate names: MADS-box protein AGL24
Summary: Encodes a MADS-box protein involved in flowering. Regulates the expression of SOC1 and is also upregulated by SOC1. Binds with IMK3 kinase domain. Phosphorylated by IMK3; likely to be a target for IMK3 kinase domain.
Disruption Phenotype: Delayed flowering. {ECO:0000269 PubMed:12451184}.
Function: Transcription activator that mediates floral transition in response to vernalization. Promotes inflorescence fate in apical meristems. Acts in a dosage-dependent manner. Probably involved in the transduction of RLK-mediated signaling (e.g. IMK3 pathway). Together with AP1 and SVP, controls the identity of the floral meristem and regulates expression of class B, C and E genes. When associated with SOC1, mediates effect of gibberellins on flowering under short-day conditions, and regulates the expression of LEAFY (LFY), which links floral induction and floral development. Confers inflorescence characteristics to floral primordia and early flowering. {ECO:0000269 PubMed:12451184, ECO:0000269 PubMed:12609028, ECO:0000269 PubMed:12881501, ECO:0000269 PubMed:14716314, ECO:0000269 PubMed:16679456, ECO:0000269 PubMed:18339670, ECO:0000269 PubMed:18466303, ECO:0000269 PubMed:18694458, ECO:0000269 PubMed:19656343}.
Induction: Induced by vernalization in a FLC-independent manner. Repressed by the floral homeotic genes AP1, LFY and SEP3 in emerging floral meristems to establish a floral identity and prevent inflorescence fate. Up-regulated at the shoot apex by SOC1. {ECO:0000269 PubMed:12609028, ECO:0000269 PubMed:14716314, ECO:0000269 PubMed:17428825, ECO:0000269 PubMed:18339670, ECO:0000269 PubMed:18694458}.
Ptm: Phosphorylated by IMK3. Induced by vernalization. {ECO:0000269 PubMed:12881501}.
Similarity: Contains 1 K-box domain. {ECO:0000255 PROSITE- ProRule:PRU00629}.
Similarity: Contains 1 MADS-box domain. {ECO:0000255 PROSITE- ProRule:PRU00251}.
Subcellular Location: Nucleus. Cytoplasm. Note=Translocation from the cytoplasm to the nucleus in the presence of IMK3.
Subunit: Interacts with IMK3/MRLK. Forms a homodimer and heterodimer with SOC1, AP1 and SVP through MADS-box domain. Interacts with the SEU-LUG corepressor complex when complexed to AP1. Interacts with AGL15 and AGL16. {ECO:0000269 PubMed:12881501, ECO:0000269 PubMed:15805477, ECO:0000269 PubMed:16679456, ECO:0000269 PubMed:18466303}.
Tissue Specificity: Mostly expressed in shoot apical meristems, including floral meristems. Also detected in stems, seedlings, leaves, flowers and siliques, and, to a lower extent, in roots. {ECO:0000269 PubMed:12451184, ECO:0000269 PubMed:12609028, ECO:0000269 PubMed:12881501, ECO:0000269 PubMed:19656343}.
GO function: protein heterodimerization activity (IPI); protein homodimerization activity (IPI); sequence-specific DNA binding (IPI); sequence-specific DNA binding transcription factor activity (ISS)
GO process: floral meristem determinacy (IGI); floral whorl development (IGI); maintenance of floral meristem identity (IGI); maintenance of inflorescence meristem identity (IMP); positive regulation of transcription, DNA-templated (IEP); positive regulation of vernalization response (IEP); protein import into nucleus, translocation (IDA); regulation of timing of transition from vegetative to reproductive phase (IMP); response to gibberellin (IEP); transcription, DNA-templated (IEA)
GO component: cytoplasm (IDA); nucleus (IDA)
Domains: Transcription factor, K-box; Transcription factor, MADS-box